MNXR100070: Glycocholate transport via bicarbonate countertransport

Reaction: hydrogencarbonate (MNXM1094693) [side 1] + glycocholate (MNXM1371202) [side 2] = hydrogencarbonate (MNXM1094693) [side 2] + glycocholate (MNXM1371202) [side 1]
Mass and charge balanced. Transport between compartments.

The same reaction in each source database:
- BiGG GCHOLAt (Glycocholate transport via bicarbonate countertransport): Bicarbonate [extracellular] + Glycocholate [cytosol] = Bicarbonate [cytosol] + Glycocholate [extracellular]
- VMH GCHOLAt: Bicarbonate [cytosol] + glycocholate [extracellular] => Bicarbonate [extracellular] + glycocholate [cytosol]
